polymyxin A biosynthesis (MetaCyc pathway; reactions matched in BKMS-react)

- no enzyme assigned: L-leucine + L-threonine + L-2,4-diaminobutanoate + 6-methyloctanoyl-CoA + ATP = polymyxin A + H+ + AMP + diphosphate + coenzyme A
   note: This is a composite reaction representing polypeptide chain synthesis and modification by a nonribosomal peptide synthetase |CITS: [19304848]|.; natural substrates, generic, polymer
   ids: MetaCyc RXN-15242
Gene names in square brackets are Swiss-Prot proteins with that EC number.